A lipid-related gene of Saccharomyces cerevisiae S288c (LIPID MAPS Proteome Database).

Cofactor: Name=Fe cation; Xref=ChEBI:CHEBI:24875; Evidence={ECO:0000250}; Note=Binds 2 iron ions per subunit. {ECO:0000250};
Function: Central metabolic regulator required for the derepression of PCK1, and thereby gluconeogenesis. Necessary for transcriptional activation of the CAT8 gene. Also involved in the control of expression of other enzymes of gluconeogenesis and those of respiration and the glyoxylate cycle. Also involved in one or more monooxygenase steps of ubiquinone biosynthesis. {ECO:0000269 PubMed:8557031, ECO:0000269 PubMed:8621692, ECO:0000269 PubMed:9452453}.
Pathway: Cofactor biosynthesis; ubiquinone biosynthesis.
Similarity: Belongs to the COQ7 family. {ECO:0000305}.
Subcellular Location: Mitochondrion inner membrane {ECO:0000269 PubMed:14576278, ECO:0000269 PubMed:9452453}.
KEGG pathways: Ubiquinone and other terpenoid-quinone biosynthesis
BioCyc pathways: ubiquinol-6 biosynthesis from 4-aminobenzoate
GO function: metal ion binding (IEA); monooxygenase activity (ISS); oxidoreductase activity, acting on paired donors, with incorporation or reduction of molecular oxygen, NAD(P)H as one donor, and incorporation of one atom of oxygen (TAS)
GO process: gluconeogenesis (IEA); ubiquinone biosynthetic process (IMP)
GO component: mitochondrial inner membrane (IDA)
Domains: Ferritin-like superfamily; Ubiquinone biosynthesis protein Coq7

Name of this entry: CAT5, putative monooxygenase CAT5 (Saccharomyces cerevisiae S288c).